Pathway figure: Proposed mechanisms of PM-induced EC dysfunction via MT destabilization
Paper: Microtubule destabilization caused by particulate matter contributes to lung endothelial barrier dysfunction and inflammation. Pratap Karki, et al. Cell Signal. 2019 Jan;53:246-255. PMC6553475, F6

Caption: PM induces ROS generation leading to oxidative HDAC6 activation which in turn destabilizes MT by deacetylation of a-tubulin within stable microtubules. MT depolymerization causes release of MT-bound GEF-H1 and subsequent activation of the Rho pathway. Simultaneously, PM-induced HDAC6 activation via positive feedback regulation of ROS production stimulates IL-6 expression and activation of JAK-STAT3 pathway of EC inflammation and barrier dysfunction. Both these signaling events ultimately result in increased EC permeability and inflammation.
